2-Oxo-glutaric acid + L-Cysteine = L-Glutamic acid + 3-Mercapto-pyruvic acid ( Glycine and Serine metabolism )

Organism: Homo sapiens
Source: INOH (Pathway Commons 12) MI0035746

Steps:

Step 1: Transference
Inputs: 3-Mercapto-pyruvic acid + L-Glutamic acid
Outputs: L-Cysteine + 2-Oxo-glutaric acid
Reversible.
Compartment: cell
Catalysed by: GOT1 | GOT2

Members (2): GOT1, GOT2